Organism: Staphylococcus aureus (strain JH9)

Member: Fructose-1,6-bisphosphatase class 3, gene fbp (SaurJH9_2539), UniProt A5IVU3, EC 3.1.3.11
  beta-D-fructose 1,6-bisphosphate + H2O = beta-D-fructose 6-phosphate + phosphate [RHEA:11064]
  Cofactors: Mn(2+)
  Evidence for the pathway: by sequence model
Member: Phosphoenolpyruvate carboxykinase (ATP), gene pckA (SaurJH9_1842), UniProt A5ITV7, EC 4.1.1.49
  oxaloacetate + ATP = phosphoenolpyruvate + ADP + CO2 [RHEA:18617]
  Cofactors: Mn(2+)
  Location: Cytoplasm
  Function: Involved in the gluconeogenesis. Catalyzes the conversion of oxaloacetate (OAA) to phosphoenolpyruvate (PEP) through direct phosphoryl transfer between the nucleoside triphosphate and OAA.
  Evidence for the pathway: by sequence model
Member: Triosephosphate isomerase, gene tpiA (SaurJH9_0799), UniProt A5IQX8, EC 5.3.1.1
  D-glyceraldehyde 3-phosphate = dihydroxyacetone phosphate [RHEA:18585]
  Location: Cytoplasm
  Function: Involved in the gluconeogenesis. Catalyzes stereospecifically the conversion of dihydroxyacetone phosphate (DHAP) to D-glyceraldehyde-3-phosphate (G3P).
  Evidence for the pathway: by sequence model

Pathway: gluconeogenesis (carbohydrate biosynthesis) in Staphylococcus aureus (strain JH9).
